EC 3.1.3.11, fructose-bisphosphatase (SABIO-RK enzyme)
Other names: D-fructose-1,6-bisphosphate 1-phosphohydrolase; hexose diphosphatase; FBPase; fructose 1,6-diphosphatase; fructose 1,6-diphosphate phosphatase; D-fructose 1,6-diphosphatase; fructose 1,6-bisphosphatase; fructose diphosphatase; fructose diphosphate phosphatase; fructose bisphosphate phosphatase; fructose 1,6-bisphosphate 1-phosphatase; fructose 1,6-bisphosphate phosphatase; hexose bisphosphatase; D-fructose-1,6-bisphosphate phosphatase
Class: Hydrolases > Acting on ester bonds > Phosphoric monoester hydrolases

Reactions measured:
- beta-D-Fructose 1,6-bisphosphate + H2O <-> beta-D-Fructose 6-phosphate + Phosphate
- H2O + D-Fructose 1,6-bisphosphate <-> Phosphate + D-Fructose 6-phosphate
- H2O + Sedoheptulose 1,7-bisphosphate <-> Phosphate + Sedoheptulose 7-phosphate
- H2O + D-Fructose 1,6-bisphosphate <-> beta-D-Fructose 6-phosphate + Phosphate
- H2O + Fructose 1,6-bisphosphate <-> Phosphate + Fructose 6-phosphate
- H2O + Fructose 1-phosphate <-> Phosphate + Fructose